Pathway: L-valine biosynthesis
Organism: Burkholderia mallei (strain SAVP1)

Class: Amino-acid biosynthesis

Sub-pathway: L-valine from pyruvate
Step 2 of 4: Ketol-acid reductoisomerase (NADP(+)), gene ilvC (BMASAVP1_A1115), UniProt A1V2K2, EC 1.1.1.86
  (2R)-2,3-dihydroxy-3-methylbutanoate + NADP(+) = (2S)-2-acetolactate + NADPH + H(+) [RHEA:22068]
  (2R,3R)-2,3-dihydroxy-3-methylpentanoate + NADP(+) = (S)-2-ethyl-2-hydroxy-3-oxobutanoate + NADPH + H(+) [RHEA:13493]
  Cofactors: Mg(2+)
  Function: Involved in the biosynthesis of branched-chain amino acids (BCAA). Catalyzes an alkyl-migration followed by a ketol-acid reduction of (S)-2-acetolactate (S2AL) to yield (R)-2,3-dihydroxy-isovalerate. In the isomerase reaction, S2AL is rearranged via a Mg-dependent methyl migration to produce 3-hydroxy-3-methyl-2-ketobutyrate (HMKB). In the reductase reaction, this 2-ketoacid undergoes a metal-dependent reduction by NADPH to yield (R)-2,3-dihydroxy-isovalerate.
  Evidence for the pathway: by sequence model
Step 3 of 4: Dihydroxy-acid dehydratase, gene ilvD (BMASAVP1_A2334), UniProt A1V5Z0, EC 4.2.1.9
  (2R)-2,3-dihydroxy-3-methylbutanoate => 3-methyl-2-oxobutanoate + H2O [RHEA:24809]
  (2R,3R)-2,3-dihydroxy-3-methylpentanoate => (S)-3-methyl-2-oxopentanoate + H2O [RHEA:27694]
  Cofactors: [2Fe-2S] cluster, Mg(2+)
  Evidence for the pathway: by sequence model
